A KEGG ortholog group

Functional classification
  KEGG Orthology (KO) > Brite Hierarchies > Protein families: metabolism > Glycosyltransferases
  Glycosyltransferases > Polysaccharide > Structural polysaccharide

This ortholog is galactan beta-1,4-galactosyltransferase.
KEGG ortholog K23869
Symbol: GALS
EC: 2.4.1.-

Genes in model organisms
  Arabidopsis thaliana (thale cress): GALS1, GALS3, GALS2
  Oryza sativa japonica (Japanese rice): 4330501, 4340914, 4341563

Cross-references
  CAZy: GT92

References
  Liwanag AJ et al. Pectin biosynthesis: GALS1 in Arabidopsis thaliana is a beta-1,4-galactan beta-1,4-galactosyltransferase. Plant Cell 24:5024-36 (2012) PMID:23243126
